Uso1 (USO1 vesicle transport factor)
Rattus norvegicus, PhosphoSitePlus regulatory sites

Protein type: Motility/polarity/chemotaxis; Vesicle
UniProt: P41542

Modified sites with a known effect (1):
- S940 phosphorylation: PVEEEDEsGDQEDDD | domain Uso1_p115_C | function: intracellular localization | note: phosphorylation of site increases association with Golgi membranes in vitro, but not in vivo | PMID 14533739
